# LRRC4C
Organism: Homo sapiens
Identifier: Q9HCJ2
Protein name: Leucine-rich repeat-containing protein 4C

Regulation collected from pathway and interaction resources:
1. NTNG1 (Netrin-G1) activates LRRC4C [BioGRID, CellTalkDB, Fantom5, HINT, HPMR, HPRD, IntAct, KEGG, Lit-BM-17, Ramilowski2015, SIGNOR, STRING, Wang, connectomeDB2020, iTALK; PMID 21946559, 14595443, 19467332]
2. BTN3A1 (Butyrophilin subfamily 3 member A1) acts on LRRC4C [Cellinker; PMID 32589946]
3. CDKL5 (Cyclin-dependent kinase-like 5) acts on LRRC4C [PhosphoSite, SIGNOR, Sparser, iPTMnet; PMID 22922712]
4. CORIN (Atrial natriuretic peptide-converting enzyme) acts on LRRC4C [Cellinker; PMID 32589946]
5. LDLR (Low-density lipoprotein receptor) acts on LRRC4C [Cellinker; PMID 32589946]
6. LRRN1 (Leucine-rich repeat neuronal protein 1) acts on LRRC4C [Cellinker, Wojtowicz2020; PMID 32822567]
7. MOG (Myelin-oligodendrocyte glycoprotein) acts on LRRC4C [Cellinker, Wojtowicz2020; PMID 32822567]
8. NTM (Neurotrimin) acts on LRRC4C [Cellinker; PMID 32589946]
9. NTNG2 (Netrin-G2) acts on LRRC4C [CellTalkDB, EMBRACE, Fantom5, STRING, iTALK; PMID 32196115]
10. SIGLEC15 (Sialic acid-binding Ig-like lectin 15) acts on LRRC4C [Cellinker, Wojtowicz2020; PMID 32822567]
11. SIGLEC7 (Sialic acid-binding Ig-like lectin 7) acts on LRRC4C [Cellinker, Wojtowicz2020; PMID 32822567]
12. SIGLEC8 (Sialic acid-binding Ig-like lectin 8) acts on LRRC4C [Cellinker; PMID 32589946]
13. Phosphorylation at Ser631 by CDKL5 [PhosphoSite, SIGNOR, Sparser; PMID 22922712]
14. Binding partners, no direction known: DOLK [HINT, HuRI, IntAct; PMID 33961781, 32296183]

Intercellular roles and location: adhesion, cell adhesion, cell surface, cell surface ligand, extracellular, intracellular, plasma membrane, plasma membrane transmembrane, receptor, transmembrane, transmembrane predicted